Curated chemical-gene interactions, Comparative Toxicogenomics Database
Organism: Clarias batrachus

Effects on cell and tissue processes:
- the compound results in decreased ATP-dependent activity, in Gills (PMID 19778230)
- the compound results in decreased ATP-dependent activity, in Kidney (PMID 19778230)
- the compound results in decreased ATP-dependent activity, in Liver (PMID 19778230)
- the compound results in decreased ATP-dependent activity, in Muscles (PMID 19778230)
- the compound affects glycogen metabolic process, in Kidney (PMID 19778230)
- the compound affects glycogen metabolic process, in Muscles (PMID 19778230)
- [the compound affects glycogen metabolic process] which results in decreased abundance of Glycogen, in Kidney (PMID 19778230)
- [the compound affects glycogen metabolic process] which results in decreased abundance of Glycogen, in Muscles (PMID 19778230)
- the compound affects glycogen phosphorylase activity, in Kidney (PMID 19778230)
- the compound affects glycogen phosphorylase activity, in Muscles (PMID 19778230)

Compound: cypermethrin (MeSH C017160)
